iECIAI1_1343: Transport, Outer Membrane
Organism: Escherichia coli IAI1
47 reactions and 24 genes.
The model file names no subsystems; reactions are grouped by the subsystem or pathway that their identifiers have in BiGG, VMH, KEGG or MetaCyc, so a group may be only a fragment of its pathway.

1. 1,4-alpha-D-glucan transport via diffusion (extracellular to periplasm) irreversible (14GLUCANtexi), EC 2.4.1.161
   1,4-alpha-D-glucan [extracellular space] => 1,4-alpha-D-glucan [periplasm]
   Genes: lamB [ECIAI1_4265]
   MetaNetX MNXR94694

2. N-acetylneuraminate transport via diffusion (extracellular to periplasm) (ACNAMtex)
   N-Acetylneuraminate [extracellular space] <=> N-Acetylneuraminate [periplasm]
   Genes: yjhA [ECIAI1_4524] or ompF [ECIAI1_0970] or ompC [ECIAI1_2299]
   Rhea 28994, 28993; MetaNetX MNXR95292

3. Adenosine transport via diffusion (extracellular to periplasm) (ADNtex)
   Adenosine [extracellular space] <=> Adenosine [periplasm]
   Genes: tsx [ECIAI1_0411]
   MetaNetX MNXR95460

4. Adenosylcobalimin transport via ton system (extermal) (ADOCBLtonex)
   Adenosylcobalamin [extracellular space] + H+ [periplasm] => Adenosylcobalamin [periplasm] + H+ [cytosol]
   Genes: btuB [ECIAI1_4176] and (tonB [ECIAI1_1272] and exbD [ECIAI1_3153] and exbB [ECIAI1_3154])
   MetaNetX MNXR95472

5. Aerobactin secretion (to extracellular) (ARBTNtex)
   Aerobactin minus Fe3 [periplasm] + H+ [periplasm] => Aerobactin minus Fe3 [extracellular space] + H+ [cytosol]
   MetaNetX MNXR95929

6. Aerobactin transport via ton system (extracellular) (ARBTNtonex)
   Aerobactin [extracellular space] + H+ [periplasm] => Aerobactin [periplasm] + H+ [cytosol]
   MetaNetX MNXR95930

7. Cob(1)alamin transport via ton system (extermal) (CBL1tonex)
   Cob(I)alamin [extracellular space] + H+ [periplasm] => Cob(I)alamin [periplasm] + H+ [cytosol]
   Genes: btuB [ECIAI1_4176] and (tonB [ECIAI1_1272] and exbD [ECIAI1_3153] and exbB [ECIAI1_3154])
   MetaNetX MNXR96472

8. Cobinamide transport via ton system (extermal) (CBItonex)
   Cobinamide [extracellular space] + H+ [periplasm] => Cobinamide [periplasm] + H+ [cytosol]
   Genes: btuB [ECIAI1_4176] and (tonB [ECIAI1_1272] and exbD [ECIAI1_3153] and exbB [ECIAI1_3154])
   MetaNetX MNXR96468

9. Coprogen transport via ton system (extracellular) (CPGNtonex)
   Coprogen [extracellular space] + H+ [periplasm] => Coprogen [periplasm] + H+ [cytosol]
   Genes: fhuE [ECIAI1_1138] and (tonB [ECIAI1_1272] and exbD [ECIAI1_3153] and exbB [ECIAI1_3154])
   MetaNetX MNXR96875

10. Chloramphenicol transport via TolC system (CMtpp)
   Chloramphenicol [periplasm] + H+ [periplasm] => Chloramphenicol [extracellular space] + H+ [cytosol]
   Genes: acrA [ECIAI1_0466] and acrD [ECIAI1_2518] and tolC [ECIAI1_3183]
   MetaNetX MNXR96809

11. Copper transport out via proton antiport (CUt3)
   Cu+ [cytosol] + H+ [extracellular space] => Cu+ [extracellular space] + H+ [cytosol]
   Genes: cusC [ECIAI1_0553] and cusF [ECIAI1_0554] and cusB [ECIAI1_0555] and cusA [ECIAI1_0556]
   MetaNetX MNXR96953

12. Deoxyadenosine transport via diffusion (extracellular to periplasm) (DADNtex)
   Deoxyadenosine [extracellular space] <=> Deoxyadenosine [periplasm]
   Genes: tsx [ECIAI1_0411]
   MetaNetX MNXR97081

13. Doxorubicin transport via TolC system (DOXRBCNtpp)
   Doxorubicin [periplasm] + H+ [periplasm] => Doxorubicin [extracellular space] + H+ [cytosol]
   Genes: acrA [ECIAI1_0466] and acrD [ECIAI1_2518] and tolC [ECIAI1_3183]
   MetaNetX MNXR97761

14. Deoxycytidine transport via diffusion (extracellular to periplasm) (DCYTtex)
   Deoxycytidine [extracellular space] <=> Deoxycytidine [periplasm]
   Genes: tsx [ECIAI1_0411]
   MetaNetX MNXR97208

15. Fatty acid (dodecanoate) transport via facilitated irreversible diffusion (extracellular to periplasm) (DDCAtexi)
   Dodecanoate (n-C12:0) [extracellular space] => Dodecanoate (n-C12:0) [periplasm]
   Genes: fadL [ECIAI1_2421]
   MetaNetX MNXR97211

16. Deoxyuridine transport via diffusion (extracellular to periplasm) (DURItex)
   Deoxyuridine [extracellular space] <=> Deoxyuridine [periplasm]
   Genes: tsx [ECIAI1_0411]
   MetaNetX MNXR97819

17. Ferric 2,3-dihydroxybenzoylserine transport via ton system (extracellular) (FE3DHBZStonex)
   Ferric 2,3-dihydroxybenzoylserine [extracellular space] + H+ [periplasm] => Ferric 2,3-dihydroxybenzoylserine [periplasm] + H+ [cytosol]
   Genes: (fiu [ECIAI1_0843] and (tonB [ECIAI1_1272] and exbD [ECIAI1_3153] and exbB [ECIAI1_3154])) or (cirA [ECIAI1_2234] and (tonB [ECIAI1_1272] and exbD [ECIAI1_3153] and exbB [ECIAI1_3154]))
   MetaNetX MNXR99512

18. Fe(III)hydroxamine transport via ton system (extracellular) (FE3HOXtonex)
   Fe(III)hydroxamate [extracellular space] + H+ [periplasm] => Fe(III)hydroxamate [periplasm] + H+ [cytosol]
   Genes: fhuA [ECIAI1_0148] and (tonB [ECIAI1_1272] and exbD [ECIAI1_3153] and exbB [ECIAI1_3154])
   MetaNetX MNXR99521

19. Fusidic acid transport via TolC system (FUSAtpp)
   Fusidic acid [periplasm] + H+ [periplasm] => Fusidic acid [extracellular space] + H+ [cytosol]
   Genes: acrA [ECIAI1_0466] and acrD [ECIAI1_2518] and tolC [ECIAI1_3183]
   MetaNetX MNXR99718

20. Ferrichrome transport via ton system (extracellular) (FECRMtonex)
   Ferrichrome [extracellular space] + H+ [periplasm] => Ferrichrome [periplasm] + H+ [cytosol]
   Genes: fhuA [ECIAI1_0148] and (tonB [ECIAI1_1272] and exbD [ECIAI1_3153] and exbB [ECIAI1_3154])
   MetaNetX MNXR99537

21. Fe-enterobactin transport via ton system (extracellular) (FEENTERtonex)
   Fe-enterobactin [extracellular space] + H+ [periplasm] => Fe-enterobactin [periplasm] + H+ [cytosol]
   Genes: fepA [ECIAI1_0566] and (tonB [ECIAI1_1272] and exbD [ECIAI1_3153] and exbB [ECIAI1_3154])
   MetaNetX MNXR99549

22. Ferroxamine transport via ton system (extracellular) (FEOXAMtonex)
   Generic ferrioxamine-Fe-III [extracellular space] + H+ [periplasm] => Generic ferrioxamine-Fe-III [periplasm] + H+ [cytosol]
   Genes: fhuA [ECIAI1_0148] and (tonB [ECIAI1_1272] and exbD [ECIAI1_3153] and exbB [ECIAI1_3154])
   MetaNetX MNXR143102

23. Glucose transport via diffusion (extracellular to periplasm) (GLCtex_copy2)
   D-Glucose [extracellular space] => D-Glucose [periplasm]
   Genes: lamB [ECIAI1_4265]
   MetaNetX MNXR100188

24. Guanine transport via diffusion (extracellular to periplasm) (GUAtex)
   Guanine [extracellular space] <=> Guanine [periplasm]
   Genes: tsx [ECIAI1_0411]
   MetaNetX MNXR100465

25. Hexadecanoate transport via facilitated irreversible diffusion (extracellular to periplasm) (HDCAtexi)
   Hexadecanoate (n-C16:0) [extracellular space] => Hexadecanoate (n-C16:0) [periplasm]
   Genes: fadL [ECIAI1_2421]
   Rhea 45257, 45256; MetaNetX MNXR99101

26. Hexadecenoate transport via facilitated irreversible diffusion (extracellular to periplasm) (HDCEAtexi)
   Hexadecenoate (n-C16:1) [extracellular space] => Hexadecenoate (n-C16:1) [periplasm]
   Genes: fadL [ECIAI1_2421]
   MetaNetX MNXR99102

27. Inosine transport via diffusion (extracellular to periplasm) (INStex)
   Inosine [extracellular space] <=> Inosine [periplasm]
   Genes: tsx [ECIAI1_0411]
   MetaNetX MNXR100849

28. Maltohexaose transport via diffusion (extracellular to periplasm) irreversible (MALTHXtexi)
   Maltohexaose [extracellular space] => Maltohexaose [periplasm]
   Genes: lamB [ECIAI1_4265]
   MetaNetX MNXR101354

29. MaltopentaoseMaltotriose transport via diffusion (extracellular to periplasm) irreversible (MALTPTtexi)
   Maltopentaose [extracellular space] => Maltopentaose [periplasm]
   Genes: lamB [ECIAI1_4265]
   MetaNetX MNXR101356

30. Maltotriose transport via diffusion (extracellular to periplasm) irreversible (MALTTRtexi)
   Maltotriose C18H32O16 [extracellular space] => Maltotriose C18H32O16 [periplasm]
   Genes: lamB [ECIAI1_4265]
   MetaNetX MNXR101359

31. MaltotetraoseMaltotriose transport via diffusion (extracellular to periplasm) irreversible (MALTTTRtexi)
   Maltotetraose [extracellular space] => Maltotetraose [periplasm]
   Genes: lamB [ECIAI1_4265]
   MetaNetX MNXR101361

32. MaltoseMaltotriose transport via diffusion (extracellular to periplasm) irreversible (MALTtexi)
   Maltose C12H22O11 [extracellular space] => Maltose C12H22O11 [periplasm]
   Genes: lamB [ECIAI1_4265]
   Rhea 33173, 33172; MetaNetX MNXR101364

33. Minocycline transport via TolC system (MINCYCtpp)
   H+ [periplasm] + Minocycline [periplasm] => H+ [cytosol] + Minocycline [extracellular space]
   Genes: acrA [ECIAI1_0466] and acrD [ECIAI1_2518] and tolC [ECIAI1_3183]
   MetaNetX MNXR101583

34. Myo-inositol phosphate transport via diffusion (extracellular to periplasm) (MINOHPtexi)
   Myo-Inositol hexakisphosphate [extracellular space] => Myo-Inositol hexakisphosphate [periplasm]
   MetaNetX MNXR101585

35. Octadecanoate transport via facilitated irreversible diffusion (extracellular to periplasm) (OCDCAtexi)
   Octadecanoate (n-C18:0) [extracellular space] => Octadecanoate (n-C18:0) [periplasm]
   Genes: fadL [ECIAI1_2421]
   Rhea 39807, 39808; MetaNetX MNXR99109

36. Octadecenoate (n-C18:1) transport via facilitated irreversible diffusion (extracellular to periplasm) (OCDCEAtexi)
   Octadecenoate (n-C18:1) [extracellular space] => Octadecenoate (n-C18:1) [periplasm]
   Genes: fadL [ECIAI1_2421]
   Rhea 33658, 33655; MetaNetX MNXR99110

37. Tetradecanoate transport via facilitated irreversible diffusion (extracellular to periplasm) (TTDCAtexi)
   Tetradecanoate (n-C14:0) [extracellular space] => Tetradecanoate (n-C14:0) [periplasm]
   Genes: fadL [ECIAI1_2421]
   MetaNetX MNXR99092

38. Tetradecenoate transport via facilitated irreversible diffusion (extracellular to periplasm) (TTDCEAtexi)
   Tetradecenoate (n-C14:1) [extracellular space] => Tetradecenoate (n-C14:1) [periplasm]
   Genes: fadL [ECIAI1_2421]
   MetaNetX MNXR99096

39. Tetracycline transport via TolC system (TTRCYCtpp)
   H+ [periplasm] + Tetracycline [periplasm] => H+ [cytosol] + Tetracycline [extracellular space]
   Genes: acrA [ECIAI1_0466] and acrD [ECIAI1_2518] and tolC [ECIAI1_3183]
   MetaNetX MNXR104977

40. Uridine transport via diffusion (extracellular to periplasm) (URItex)
   Uridine [extracellular space] <=> Uridine [periplasm]
   Genes: tsx [ECIAI1_0411]
   MetaNetX MNXR105165

41. Salmochelin S4 Fe III transport via ton system extracellular (SALCHS4FEtonex)
   H+ [periplasm] + Salmochelin-S4-Fe-III [extracellular space] => H+ [cytosol] + Salmochelin-S4-Fe-III [periplasm]
   Genes: (fepA [ECIAI1_0566] or cirA [ECIAI1_2234]) and (tonB [ECIAI1_1272] and exbD [ECIAI1_3153] and exbB [ECIAI1_3154])
   MetaNetX MNXR104258

42. 4-hydroxyphenylacetate transport via diffusion (extracellular to periplasm) (HPAtex)
   4-Hydroxyphenylacetate [extracellular space] <=> 4-Hydroxyphenylacetate [periplasm]
   Genes: phoE [ECIAI1_0280] or ompF [ECIAI1_0970] or ompN [ECIAI1_1376] or ompC [ECIAI1_2299]
   MetaNetX MNXR95054

43. Protoheme transport irreversible out via diffusion (periplasm to extracellular) (PHEMEtiex)
   Protoheme C34H30FeN4O4 [periplasm] => Protoheme C34H30FeN4O4 [extracellular space]
   MetaNetX MNXR102625

44. Novobiocin transport via diffusion (extracellular to periplasm) (NOVBCNtex)
   Novobiocin [extracellular space] <=> Novobiocin [periplasm]
   Genes: none (spontaneous)
   Rhea 35178, 35176; MetaNetX MNXR102008

45. Novobiocin transport via TolC system (NOVBCNtpp)
   H+ [periplasm] + Novobiocin [periplasm] => H+ [cytosol] + Novobiocin [extracellular space]
   Genes: acrA [ECIAI1_0466] and acrD [ECIAI1_2518] and tolC [ECIAI1_3183]
   MetaNetX MNXR102009

46. Rifampin transport via diffusion (extracellular to periplasm) (RFAMPtex)
   Rifampin [extracellular space] <=> Rifampin [periplasm]
   Genes: none (spontaneous)
   Rhea 35234, 35231; MetaNetX MNXR104014

47. Rifampin transport via TolC system (RFAMPtpp)
   H+ [periplasm] + Rifampin [periplasm] => H+ [cytosol] + Rifampin [extracellular space]
   Genes: acrA [ECIAI1_0466] and acrD [ECIAI1_2518] and tolC [ECIAI1_3183]
   MetaNetX MNXR104015